The schematic of the pathway considered in the model and process variables of interest (cells, glucose, acetic acid, dissolved oxygen and viridiflorol), and respective rate equations for producer population and b non-producer population
Kinetic modeling of terpenoid production in E. coli: insights into subpopulation emergence and process optimization. Prashant Mainali, et al. Microb Cell Fact. 2026;25(NA). PMC12860145, F1

a The schematic of the pathway considered in the model and process variables of interest (cells, glucose, acetic acid, dissolved oxygen and viridiflorol), and respective rate equations for producer population and b non-producer population. The arrow represents the rate equations in the model. qS–glucose uptake rate, qaccoa.flux–acetyl-CoA flux, qACEin–acetate uptake rate qACEout–acetate secretion rate, qTCA–TCA cycle flux, qV – viridiflorol production rate. The portion of equations highlighted in blue and red highlights the differences in equations for producer and non-producer population

Possible Homo sapiens genes, matched automatically to the figure's text: ACE, XS, MAX
